Organism: Streptococcus equi subsp. equi (strain 4047)

Member: Formate--tetrahydrofolate ligase, gene fhs (SEQ_1075), UniProt C0M9N3, EC 6.3.4.3
  (6S)-5,6,7,8-tetrahydrofolate + formate + ATP = (6R)-10-formyltetrahydrofolate + ADP + phosphate [RHEA:20221]
  Evidence for the pathway: by sequence model
Member: Bifunctional protein FolD, gene folD (SEQ_0638), UniProt C0M7V0, EC 1.5.1.5, 3.5.4.9
  (6R)-5,10-methylene-5,6,7,8-tetrahydrofolate + NADP(+) = (6R)-5,10-methenyltetrahydrofolate + NADPH [RHEA:22812]
  (6R)-5,10-methenyltetrahydrofolate + H2O = (6R)-10-formyltetrahydrofolate + H(+) [RHEA:23700]
  Function: Catalyzes the oxidation of 5,10-methylenetetrahydrofolate to 5,10-methenyltetrahydrofolate and then the hydrolysis of 5,10-methenyltetrahydrofolate to 10-formyltetrahydrofolate.
  Evidence for the pathway: by sequence model
Member: Serine hydroxymethyltransferase, gene glyA (SEQ_1165), UniProt C0M6L7, EC 2.1.2.1
  (6R)-5,10-methylene-5,6,7,8-tetrahydrofolate + glycine + H2O = (6S)-5,6,7,8-tetrahydrofolate + L-serine [RHEA:15481]
  Cofactors: pyridoxal 5'-phosphate
  Location: Cytoplasm
  Function: Catalyzes the reversible interconversion of serine and glycine with tetrahydrofolate (THF) serving as the one-carbon carrier. This reaction serves as the major source of one-carbon groups required for the biosynthesis of purines, thymidylate, methionine, and other important biomolecules. Also exhibits THF-independent aldolase activity toward beta-hydroxyamino acids, producing glycine and aldehydes, via a retro-aldol mechanism.
  Evidence for the pathway: by sequence model

Pathway: tetrahydrofolate interconversion (one-carbon metabolism) in Streptococcus equi subsp. equi (strain 4047).
